A compound

[Properties]
* Formula: C11H16N5O8P(C5H8O6PR)n(C5H8O6PR)n

[Reactions]
* S-Adenosyl-L-methionine + tRNA guanine <=> S-Adenosyl-L-homocysteine + this compound (R02917, EC 2.1.1.34)

The compound described above: tRNA containing 2'-O-methylguanosine
KEGG compound C04545

[Comment]
* Generic compound in reaction hierarchy

[Cross-references]
* PubChem: 7151
